MNXR110911: 2',4,4',6'-tetrahydroxychalcone:oxygen oxidoreductase

Reaction: 2',4,4',6'-tetrahydroxychalcone + O2 = aureusidin + H2O
Mass and charge balanced.
Compounds:
- 2',4,4',6'-tetrahydroxychalcone (MNXM727324; chebi:15413), C15H12O5, charge 0, SMILES O=C(/C=C/C1=CC=C(O)C=C1)C1=C(O)C=C(O)C=C1O
- O2 (MNXM735438; chebi:15379), O2, charge 0, SMILES O=O
- aureusidin (MNXM732100; chebi:18149), C15H10O6, charge 0, SMILES O=C1C2=C(O)C=C(O)C=C2O/C1=C\C1=CC(O)=C(O)C=C1
- H2O (WATER; mnx:WATER), H2O, charge 0, SMILES [H]O[H]
EC numbers: 1.21.3.6 (aureusidin synthase)

The same reaction in each source database:
- KEGG R07224 (2',4,4',6'-tetrahydroxychalcone:oxygen oxidoreductase): Naringenin chalcone + Oxygen <=> Aureusidin + H2O
- ModelSEED rxn05000 (2',4,4',6'-tetrahydroxychalcone:oxygen oxidoreductase; R07224; aureusidin synthase): O2 + H+ + Isosalipurpol = H2O + Aureusidin
- ModelSEED rxn23830 (2',4,4',6'-tetrahydroxychalcone:oxygen oxidoreductase; RXN-3082.v; aureusidin synthase): O2 + H+ + Isosalipurpol = H2O + Aureusidin
